# presilphiperfolanol synthase
EC 4.2.3.74
Class: Lyases > Carbon-oxygen lyases > Acting on phosphates
Systematic name: (2E,6E)-farnesyl-diphosphate diphosphohydrolase (presilphiperfolan-8beta-ol-forming)
Also called: BcBOT2; CND15

[Reaction]
(2E,6E)-farnesyl diphosphate + H2O = presilphiperfolan-8beta-ol + diphosphate

[Reactions in KEGG]
trans,trans-Farnesyl diphosphate + H2O <=> Presilphiperfolan-8beta-ol + Diphosphate (R09630)

[Substrates]
(2E,6E)-farnesyl diphosphate; H2O

[Products]
presilphiperfolan-8beta-ol; diphosphate

[Comment]
Requires Mg2+. Presilphiperfolan-8beta-ol is the precursor of botrydial, a phytotoxic sesquiterpene metabolite secreted by the fungus Botryotinia fuckeliana (Botrytis cinerea), the causal agent of gray mold disease in plants.

[Orthologs]
presilphiperfolanol synthase (BOT2, K22056)

[History]
EC 4.2.3.74 created 2011

[References]
Pinedo C et al. Sesquiterpene synthase from the botrydial biosynthetic gene cluster of the phytopathogen Botrytis cinerea. ACS Chem Biol 3:791-801 (2008) PMID:19035644
Wang CM et al. Biosynthesis of the sesquiterpene botrydial in Botrytis cinerea. Mechanism and stereochemistry of the enzymatic formation of presilphiperfolan-8beta-ol. J Am Chem Soc 131:8360-1 (2009) PMID:19476353
